H2-Q10 (MGI:MGI:95929)
Organism: Mus musculus
Type: Gene Ontology causal activity model

Other statements:
- H2-Q10 (located in extracellular region) [PMID 3988322]